Organisms with evidence: Escherichia coli str. K-12 substr. MG1655, Caulobacter vibrioides NA1000, Chlamydia trachomatis, Arabidopsis thaliana, Escherichia coli BL21(DE3), Zea mays, Chlamydia pneumoniae, Chlamydia psittaci 6BC
Source: MetaCyc
The source copy stores no step order; order and directions below are inferred from shared metabolites.

Reactions in order:
1. UDP-N-acetyl-α-D-glucosamine + a (3R)-3-hydroxytetradecanoyl-[acp] => UDP-3-O-[(3R)-3-hydroxymyristoyl]-N-acetyl-α-D-glucosamine + a soluble [acyl-carrier protein] (EC 2.3.1.129)
   enzyme: acyl-[acyl-carrier-protein]—UDP-N-acetylglucosamine O-acyltransferase [Escherichia coli], encoded by lpxA (b0181); located in cytosol
2. UDP-3-O-[(3R)-3-hydroxymyristoyl]-N-acetyl-α-D-glucosamine + H2O => UDP-3-O-(3-hydroxymyristoyl)-α-D-glucosamine + acetate (EC 3.5.1.108)
   enzyme: UDP-3-O-acyl-N-acetylglucosamine deacetylase [Escherichia coli], encoded by lpxC (b0096); inhibited by dipicolinate, Zn2+, EDTA, N-ethylmaleimide; located in cytosol
3. a (3R)-3-hydroxytetradecanoyl-[acp] + UDP-3-O-(3-hydroxymyristoyl)-α-D-glucosamine => UDP-2-N,3-O-bis[(3R)-3-hydroxytetradecanoyl]-α-D-glucosamine + a soluble [acyl-carrier protein] + H+ (EC 2.3.1.191)
   enzyme: UDP-3-O-(3-hydroxymyristoyl)glucosamine N-acyltransferase [Escherichia coli], encoded by lpxD (b0179); inhibited by Mg2+, a soluble [acyl-carrier protein], Ca2+; located in cytosol
4. H2O + UDP-2-N,3-O-bis[(3R)-3-hydroxytetradecanoyl]-α-D-glucosamine => 2 H+ + lipid X (E. coli) + UMP (EC 3.6.1.54)
   enzyme: UDP-2,3-diacylglucosamine diphosphatase [Caulobacter vibrioides NA1000], encoded by lpxI (A0A0H3C8Q1); cofactors: Mg2+
   enzyme: UDP-2,3-diacylglucosamine diphosphatase [Escherichia coli], encoded by lpxH (b0524); cofactors: Mn2+; inhibited by 1-(5-((4-(3-(trifluoromethyl) phenyl)piperazin-1-yl) sulfonyl) indolin-1-yl) ethan-1-one; located in inner membrane (sensu Gram-negative Bacteria), cytosol
   enzyme: UDP-2,3-diacylglucosamine diphosphatase [Chlamydia trachomatis], encoded by lpxG (CT_461); cofactors: Mn2+
5. lipid X (E. coli) + UDP-2-N,3-O-bis[(3R)-3-hydroxytetradecanoyl]-α-D-glucosamine => lipid A disaccharide (E. coli) + UDP + H+ (EC 2.4.1.182)
   enzyme: lipid A disaccharide synthase [Escherichia coli], encoded by lpxB (b0182); located in inner membrane (sensu Gram-negative Bacteria), cytosol
   follows step 3
6. lipid A disaccharide (E. coli) + ATP => lipid IVA (E. coli) + ADP + H+ (EC 2.7.1.130)
   enzyme: tetraacyldisaccharide 4'-kinase [Escherichia coli], encoded by lpxK (b0915); cofactors: Mg2+; activated by a cardiolipin; located in cytosol, inner membrane (sensu Gram-negative Bacteria)
7. D-ribulose 5-phosphate <=> aldehydo-D-arabinose 5-phosphate (EC 5.3.1.13)
   enzyme: arabinose-5-phosphate isomerase [Arabidopsis thaliana], encoded by KDSD (At3g54690)
   enzyme: D-arabinose 5-phosphate isomerase [Escherichia coli], encoded by kdsD (b3197); inhibited by Cd2+, phosphate, Zn2+, Hg2+, p-chloromercuribenzoate; located in cytosol
   enzyme: D-arabinose 5-phosphate isomerase [Escherichia coli], encoded by gutQ (b2708); inhibited by Zn2+; located in cytosol
8. aldehydo-D-arabinose 5-phosphate <=> D-arabinofuranose 5-phosphate (spontaneous)
9. D-arabinofuranose 5-phosphate + H2O + phosphoenolpyruvate => 3-deoxy-D-manno-octulosonate 8-phosphate + phosphate (EC 2.5.1.55)
   enzyme: 3-deoxy-D-manno-octulosonate 8-phosphate synthase [Escherichia coli], encoded by kdsA (b1215); inhibited by D-ribose 5-phosphate (competitive), phosphate (noncompetitive), Hg2+, Zn2+, Cu2+, 3-deoxy-D-manno-octulosonate 8-phosphate (competitive), diethylpyrocarbonate, Cd2+; located in cytosol
   enzyme: 3-deoxy-8-phosphooctulonate synthase [Arabidopsis thaliana], encoded by kdsA1 (At1g79500)
10. 3-deoxy-D-manno-octulosonate 8-phosphate + H2O => 3-deoxy-α-D-manno-2-octulosonate + phosphate (EC 3.1.3.45)
   enzyme: 3-deoxy-D-manno-octulosonate 8-phosphate phosphatase [Escherichia coli], encoded by kdsC (ECBD_0544); cofactors: Mg2+; activated by Co2+
11. 3-deoxy-α-D-manno-2-octulosonate + CTP => CMP-3-deoxy-β-D-manno-octulosonate + diphosphate (EC 2.7.7.38)
   enzyme: 3-deoxy-manno-octulosonate cytidylyltransferase [Escherichia coli], encoded by kdsB (b0918); cofactors: Mg2+; inhibited by CMP (competitive), 2β-deoxy Kdo (competitive); located in cytosol
   enzyme: CMP-3-deoxy-D-manno-2-octulosonate synthetase [Zea mays], encoded by CKS (GRMZM2G119256)
12. CMP-3-deoxy-β-D-manno-octulosonate + lipid IVA (E. coli) => α-Kdo-(2→6)-lipid IVA (E. coli) + CMP + H+ (EC 2.4.99.12)
   enzyme: lipid IVA (2-6) 3-deoxy-D-manno-octulosonic acid transferase [Chlamydia pneumoniae], encoded by waaA (CPn_0154)
   enzyme: lipid IVA (2-6) 3-deoxy-D-manno-octulosonic acid transferase [Chlamydophila psittaci], encoded by gseA (CPSIT_0652)
   enzyme: 3-deoxy-D-manno-octulosonic acid transferase [Escherichia coli], encoded by waaA (b3633); inhibited by lipid IVB, lipid A (E. coli), polymyxin B1, lipid A (R. sphaeroides), α-Kdo-(2->4)-α-Kdo-(2->6)-lipid IVA (E. coli), lipid A disaccharide (E. coli), α-D-Kdo-(2→4)-α-D-Kdo-(2→6)-lipid A (E. coli); located in inner membrane (sensu Gram-negative Bacteria)
   follows step 6
13. CMP-3-deoxy-β-D-manno-octulosonate + α-Kdo-(2→6)-lipid IVA (E. coli) => α-Kdo-(2->4)-α-Kdo-(2->6)-lipid IVA (E. coli) + CMP + H+ (EC 2.4.99.13)
   enzyme: (KDO)-lipid IVA (2-4) 3-deoxy-D-manno-octulosonic acid transferase [Chlamydia pneumoniae], encoded by waaA (CPn_0154)
   enzyme: KDO transferase [Escherichia coli], encoded by waaA (b3633); inhibited by lipid A disaccharide (E. coli), lipid A (E. coli), α-D-Kdo-(2→4)-α-D-Kdo-(2→6)-lipid A (E. coli), lipid A (R. sphaeroides), polymyxin B1, lipid IVB, α-Kdo-(2->4)-α-Kdo-(2->6)-lipid IVA (E. coli), tetraacyldisaccharide 4-phosphate; located in inner membrane (sensu Gram-negative Bacteria)
   enzyme: (KDO)-lipid IVA (2-4) 3-deoxy-D-manno-octulosonic acid transferase [Chlamydophila psittaci], encoded by gseA (CPSIT_0652)
   follows step 11
14. a dodecanoyl-[acp] + α-Kdo-(2->4)-α-Kdo-(2->6)-lipid IVA (E. coli) => α-Kdo-(2->4)-α-Kdo-(2->6)-(lauroyl)-lipid IVA (E. coli) + a soluble [acyl-carrier protein] (EC 2.3.1.241)
   enzyme: lauroyl acyltransferase [Escherichia coli], encoded by lpxL (b1054); inhibited by lauroyl-CoA; located in inner membrane (sensu Gram-negative Bacteria)
15. a myristoyl-[acp] + α-Kdo-(2->4)-α-Kdo-(2->6)-(lauroyl)-lipid IVA (E. coli) => α-D-Kdo-(2→4)-α-D-Kdo-(2→6)-lipid A (E. coli) + a soluble [acyl-carrier protein] (EC 2.3.1.243)
   enzyme: myristoyl-acyl carrier protein-dependent acyltransferase [Escherichia coli], encoded by lpxM (b1855); located in inner membrane (sensu Gram-negative Bacteria), cell wall (sensu Gram-negative Bacteria)
16. a palmitoleoyl-[acp] + α-Kdo-(2->4)-α-Kdo-(2->6)-lipid IVA (E. coli) => Kdo2-(palmitoleoyl)-lipid IVA + a soluble [acyl-carrier protein] (EC 2.3.1.242)
   enzyme: palmitoleoyl acyltransferase [Escherichia coli], encoded by lpxP (b2378); located in inner membrane (sensu Gram-negative Bacteria)
   follows step 13
17. a myristoyl-[acp] + Kdo2-(palmitoleoyl)-lipid IVA => (Kdo)2-lipid A, cold adapted + a soluble [acyl-carrier protein] (EC 2.3.1.243)
   enzyme: myristoyl-acyl carrier protein-dependent acyltransferase [Escherichia coli], encoded by lpxM (b1855); located in inner membrane (sensu Gram-negative Bacteria), cell wall (sensu Gram-negative Bacteria)

Genes (21): lpxA, lpxC, lpxD, lpxI, lpxH, lpxG, lpxB, lpxK, KDSD, kdsD, gutQ, kdsA, kdsA1, kdsC, kdsB, CKS, waaA, gseA, lpxL, lpxM, lpxP

The pathway described above is: superpathway of (Kdo)2-lipid A biosynthesis

Identifier: KDO-NAGLIPASYN-PWY
Pathway class: Fatty Acid and Lipid Biosynthesis; Lipopolysaccharide Biosynthesis
Sub-pathways: CMP-3-deoxy-D-manno-octulosonate biosynthesis; lipid IVA biosynthesis (E. coli); Kdo transfer to lipid IVA (E. coli)
Expected taxonomic range: Thermotogae; Thermodesulfobacteria; Tenericutes; Synergistetes; Spirochaetes; Pseudomonadota; Nitrospirae; Gemmatimonadetes; Fusobacteria; FCB group; Elusimicrobia; Dictyoglomi; Deinococcus-Thermus; Deferribacteres; Cyanobacteriota; Chrysiogenetes; Chloroflexi; PVC group; Caldiserica; Bacteroidetes/Chlorobi group; Aquificae
Key reactions: 3-deoxy-manno-octulosonate cytidylyltransferase
